Enzyme: CLB4
Species: Saccharomyces cerevisiae
Database: iPTMnet
Note: the organism is that of the substrates

Substrates (phosphorylation sites) (1):
- KAR9 (Kar9p): S197 (PhosphoGRID); S496 (PhosphoGRID); PMID 12600318, 17251549, 18832349, 16236795, 19779198, 19795423, 19823750
